Microbial metabolism in diverse environments in Rothia mucilaginosa ATCC 25296
Subsystem of iRM23NL: Genome-scale metabolic model of Rothia mucilaginosa DSM20746 (BioModels MODEL2310240001), a genome-scale metabolic model of Rothia mucilaginosa ATCC 25296. It holds 56 reactions and 44 genes.

reaction | equation | compartment | EC | gene rule | PMID
ALATA_L: L-alanine transaminase | 2-Oxoglutarate + L-Alanine ⇌ L-Glutamate + Pyruvate | cytosol | 2.6.1.2 | ROTMU0001_RS04980 or dapC | -
ASPTA: Aspartate transaminase | 2-Oxoglutarate + L-Aspartate ⇌ L-Glutamate + Oxaloacetate | cytosol | 2.6.1.1 | ROTMU0001_RS04385 | -
GLUTRS: Glutamyl-tRNA synthetase | ATP + L-Glutamate + TRNA (Glu) → AMP + L-Glutamyl-tRNA(Glu) + Diphosphate | cytosol | 6.1.1.17, 6.1.1.24, 6.1.1.- | gluQRS | -
GLUTRR: Glutamyl-tRNA reductase | L-Glutamyl-tRNA(Glu) + H+ + NADPH → L-Glutamate 1-semialdehyde + NADP+ + TRNA (Glu) | cytosol | 1.2.1.70 | - | -
G1SAT: Glutamate-1-semialdehyde aminotransferase | L-Glutamate 1-semialdehyde ⇌ 5-Amino-4-oxopentanoate | cytosol | 5.4.3.8 | - | -
PPBNGS: Porphobilinogen synthase | 2 5-Amino-4-oxopentanoate → 2 H2O + H+ + Porphobilinogen | cytosol | 4.2.1.24 | - | -
HMBS: Hydroxymethylbilane synthase | H2O + 4 Porphobilinogen → Hydroxymethylbilane + 4 Ammonium | cytosol | 2.5.1.61, 4.3.1.8 | ROTMU0001_RS05320 | -
UPP3S: Uroporphyrinogen-III synthase | Hydroxymethylbilane → H2O + Uroporphyrinogen III | cytosol | 4.2.1.75 | - | -
UPP3MT: Uroporphyrinogen methyltransferase | 2 S-Adenosyl-L-methionine + Uroporphyrinogen III → 2 S-Adenosyl-L-homocysteine + Dihydrosirohydrochlorin + H+ | cytosol | 2.1.1.107 | cobA | -
SHCHD2: Sirohydrochlorin dehydrogenase (NAD) | Dihydrosirohydrochlorin + NAD+ → H+ + NADH + Sirohydrochlorin | cytosol | 1.3.1.76 | cobA | -
GLNS: Glutamine synthetase | ATP + L-Glutamate + Ammonium → ADP + L-Glutamine + H+ + Phosphate | cytosol | 6.3.1.2 | glnA or glnA | -
MDH: Malate dehydrogenase | L-Malate + NAD+ ⇌ H+ + NADH + Oxaloacetate | cytosol | 1.1.1.299, 1.1.1.37 | ROTMU0001_RS07830 or cas3g | -
LDH_L: L-lactate dehydrogenase | L-Lactate + NAD+ ⇌ H+ + NADH + Pyruvate | cytosol | 1.1.1.27 | ROTMU0001_RS07830 | -
PDH: Pyruvate dehydrogenase | CoA + NAD+ + Pyruvate → Acetyl-CoA + CO2 + NADH | cytosol | 1.2.1.51, 1.2.4.1, 1.8.1.4, 2.3.1.12, 1.2.1.- | ROTMU0001_RS00660 | -
ACCOAC: Acetyl-CoA carboxylase | Acetyl-CoA + ATP + Bicarbonate → ADP + H+ + Malonyl CoA + Phosphate | cytosol | 6.4.1.2 | - | -
SERAT: Serine O-acetyltransferase | Acetyl-CoA + L-Serine → O-Acetyl-L-serine + CoA | cytosol | 2.3.1.30 | epsC | -
CYSS: Cysteine synthase | O-Acetyl-L-serine + Hydrogen sulfide → Acetate + L-Cysteine + H+ | cytosol | 2.5.1.47, 2.5.1.65 | cysK or ROTMU0001_RS08320 or ROTMU0001_RS06650 | -
ACKr: Acetate kinase | Acetate + ATP ⇌ Acetyl phosphate + ADP | cytosol | 2.7.2.1, 2.7.2.15 | ROTMU0001_RS01130 | -
PC: Pyruvate carboxylase | ATP + Bicarbonate + Pyruvate → ADP + H+ + Oxaloacetate + Phosphate | cytosol | 6.4.1.1 | - | -
PFL: Pyruvate formate lyase | CoA + Pyruvate → Acetyl-CoA + Formate | cytosol | 2.3.1.54 | - | -
FTHFLi: Formate-tetrahydrofolate ligase | ATP + Formate + 5,6,7,8-Tetrahydrofolate → 10-Formyltetrahydrofolate + ADP + Phosphate | cytosol | 6.3.4.3 | ROTMU0001_RS06470 | -
MTHFC: Methenyltetrahydrofolate cyclohydrolase | H2O + 5,10-Methenyltetrahydrofolate ⇌ 10-Formyltetrahydrofolate + H+ | cytosol | 1.5.1.15, 3.5.4.9 | ROTMU0001_RS06470 | -
ALCD2x: Alcohol dehydrogenase (ethanol) | Ethanol + NAD+ ⇌ Acetaldehyde + H+ + NADH | cytosol | 1.1.1.1, 1.1.1.71 | adhP | -
ALCD2y: Alcohol dehydrogenase (ethanol, NADP) | Ethanol + NADP+ ⇌ Acetaldehyde + H+ + NADPH | cytosol | 1.1.1.1, 1.1.1.184, 1.1.1.2, 1.1.1.21, 1.1.1.71 | ROTMU0001_RS03010 | -
ASPK: Aspartate kinase | L-Aspartate + ATP → 4-Phospho-L-aspartate + ADP | cytosol | 2.7.2.4 | ROTMU0001_RS08675 | -
ASAD: Aspartate-semialdehyde dehydrogenase | L-Aspartate 4-semialdehyde + NADP+ + Phosphate ⇌ 4-Phospho-L-aspartate + H+ + NADPH | cytosol | 1.2.1.11 | asd | -
BCOALIG: Benzoate CoA ligase | ATP + Benzoate + CoA + 4 H+ → AMP + Benzoyl-CoA + Diphosphate | cytosol | 6.2.1.25 | - | -
DHAK: Dihydroxyacetone kinase | ATP + Dihydroxyacetone → ADP + Dihydroxyacetone phosphate + H+ | cytosol | 2.7.1.29 | ROTMU0001_RS01360 | -
MGSA: Methylglyoxal synthase | Dihydroxyacetone phosphate → Methylglyoxal + Phosphate | cytosol | 4.2.3.3 | none (spontaneous) | -
TPI: Triose-phosphate isomerase | Dihydroxyacetone phosphate ⇌ Glyceraldehyde 3-phosphate | cytosol | 5.3.1.1 | ROTMU0001_RS08045 | -
GAPD: Glyceraldehyde-3-phosphate dehydrogenase | Glyceraldehyde 3-phosphate + NAD+ + Phosphate ⇌ 3-Phospho-D-glyceroyl phosphate + H+ + NADH | cytosol | 1.2.1.12, 1.2.1.59 | gap or ROTMU0001_RS02480 | -
PGK: Phosphoglycerate kinase | 3-Phospho-D-glycerate + ATP ⇌ 3-Phospho-D-glyceroyl phosphate + ADP | cytosol | 2.7.2.3 | ROTMU0001_RS08045 | -
TKT2: Transketolase | D-Erythrose 4-phosphate + D-Xylulose 5-phosphate ⇌ D-Fructose 6-phosphate + Glyceraldehyde 3-phosphate | cytosol | 2.2.1.1 | tkt | -
TALA: Transaldolase | Sedoheptulose 7-phosphate + Glyceraldehyde 3-phosphate ⇌ D-Erythrose 4-phosphate + D-Fructose 6-phosphate | cytosol | 2.2.1.2 | tal | -
FBA: Fructose-bisphosphate aldolase | D-Fructose 1,6-bisphosphate ⇌ Dihydroxyacetone phosphate + Glyceraldehyde 3-phosphate | cytosol | 4.1.2.13 | fbaA | -
ENO: Enolase | D-Glycerate 2-phosphate ⇌ H2O + Phosphoenolpyruvate | cytosol | 4.2.1.11 | eno | -
PYK: Pyruvate kinase | ADP + H+ + Phosphoenolpyruvate → ATP + Pyruvate | cytosol | 2.7.1.40 | fabF | -
GLYCTO1: Glycolate oxidase | Glycolate + O2 → Glyoxylate + Hydrogen peroxide | cytosol | 1.1.3.15 | - | -
HSDy: Homoserine dehydrogenase (NADPH) | L-Homoserine + NADP+ ⇌ L-Aspartate 4-semialdehyde + H+ + NADPH | cytosol | 1.1.1.3 | ROTMU0001_RS01665 | -
HSK: Homoserine kinase | ATP + L-Homoserine → ADP + O-Phospho-L-homoserine + H+ | cytosol | 2.7.1.39 | thrB | -
THRS: Threonine synthase | H2O + O-Phospho-L-homoserine → Phosphate + L-Threonine | cytosol | 4.2.3.1 | thrC | -
NTRIR2x: Nitrite Reductase (NADH) | 5 H+ + 3 NADH + Nitrite → 2 H2O + 3 NAD+ + Ammonium | cytosol | 1.7.1.15, 1.7.1.4 | nirB or (nirB and nirD) | -
OXPTNDH: Glutarate-semialdehyde:NAD+ oxidoreductase | H2O + NAD+ + 5-Oxopentanoate ⇌ Glutarate + 2 H+ + NADH | cytosol | 1.2.1.20 | ROTMU0001_RS02370 | -
PGM: Phosphoglycerate mutase | D-Glycerate 2-phosphate ⇌ 3-Phospho-D-glycerate | cytosol | 5.4.2.1, 5.4.2.11, 5.4.2.12 | ROTMU0001_RS08870 | -
SO3R: Sulfite reductase | 5 H+ + 3 NADH + Sulfite → 3 H2O + Hydrogen sulfide + 3 NAD+ | cytosol | - | - | -
DAPE: Diaminopimelate epimerase | LL-2,6-Diaminoheptanedioate → Meso-2,6-Diaminoheptanedioate | cytosol | 5.1.1.7 | dapF | -
DAPDC: Diaminopimelate decarboxylase | Meso-2,6-Diaminoheptanedioate + H+ → CO2 + L-Lysine | cytosol | 4.1.1.20 | ROTMU0001_RS01660 | -
LYSMO: Lysine oxygenase | L-Lysine + O2 → 5-Aminopentanamide + CO2 + H2O + H+ | cytosol | 1.13.12.2 | - | -
GHMT2r: Glycine hydroxymethyltransferase, reversible | L-Serine + 5,6,7,8-Tetrahydrofolate ⇌ Glycine + H2O + 5,10-Methylenetetrahydrofolate | cytosol | 2.1.2.1 | glyA | -
MTHFD: Methylenetetrahydrofolate dehydrogenase (NADP) | 5,10-Methylenetetrahydrofolate + NADP+ ⇌ 5,10-Methenyltetrahydrofolate + NADPH | cytosol | 1.5.1.5 | ROTMU0001_RS06470 | -
PGL: 6-phosphogluconolactonase | 6-phospho-D-glucono-1,5-lactone + H2O → H+ + 6-Phospho-D-gluconate | cytosol | 3.1.1.31 | ROTMU0001_RS07985 | -
GND: Phosphogluconate dehydrogenase | 6-Phospho-D-gluconate + NADP+ → CO2 + NADPH + D-Ribulose 5-phosphate | cytosol | 1.1.1.351, 1.1.1.44 | gndA | -
RPE: Ribulose 5-phosphate 3-epimerase | D-Ribulose 5-phosphate ⇌ D-Xylulose 5-phosphate | cytosol | 5.1.3.1 | rpe | -
SSALx: Succinate-semialdehyde dehydrogenase (NAD) | H2O + NAD+ + Succinic semialdehyde → 2 H+ + NADH + Succinate | cytosol | 1.2.1.16, 1.2.1.24 | ROTMU0001_RS02370 | -
SUCOAS: Succinyl-CoA synthetase (ADP-forming) | ATP + CoA + Succinate ⇌ ADP + Phosphate + Succinyl-CoA | cytosol | 6.2.1.5 | sucC and sucD | -
SSCOARy: Succinyl-coA reductase (NADPH) | H+ + NADPH + Succinyl-CoA ⇌ CoA + NADP+ + Succinic semialdehyde | cytosol | 1.2.1.76 | ROTMU0001_RS02370 | -

Genes: ROTMU0001_RS01130, ROTMU0001_RS04980, dapC, adhP, ROTMU0001_RS03010, asd, ROTMU0001_RS08675, ROTMU0001_RS04385, cysK, ROTMU0001_RS08320, ROTMU0001_RS06650, ROTMU0001_RS01360, eno, ROTMU0001_RS06470, gap, ROTMU0001_RS02480, gluQRS, gndA, ROTMU0001_RS05320, ROTMU0001_RS01665, thrB, ROTMU0001_RS07830, cas3g, nirB, nirD, ROTMU0001_RS02370, ROTMU0001_RS00660, ROTMU0001_RS08045, ROTMU0001_RS08870, fabF, rpe, epsC, cobA, sucC, sucD, thrC, tkt, dapF, glnA, ROTMU0001_RS01660, glyA, tal, ROTMU0001_RS07985, fbaA